# hsa-miR-3188

Organism: Homo sapiens
Source: miRTarBase
Content: experimentally tested microRNA to target interactions; genes are those of the organism named

Repressed targets with strong evidence (4):
- BCL2 (BCL2 apoptosis regulator): Luciferase reporter assay, Western blotting (site AAUGAAUGUAUAUAAAAGCCUCA); PMID 38565755
- RICTOR (RPTOR independent companion of MTOR complex 2): Luciferase reporter assay, Western blotting, qRT-PCR, in vitro cullelar assays; PMID 34848471
- KCNA5 (potassium voltage-gated channel subfamily A member 5): Luciferase reporter assay, qRT-PCR, Western blotting (site GUUUCCUGUGUCUCCAAGCCUCU); PMID 33533580
- MTOR (mechanistic target of rapamycin kinase): Immunohistochemistry, Luciferase reporter assay, qRT-PCR, Western blot; PMID 27095304

Weak evidence from CLASH, PMID 23622248 (1):
- RPLP1 (ribosomal protein lateral stalk subunit P1)

Weak evidence from HITS-CLIP, PMID 19536157 (2):
ZBTB8A, ABAT

Weak evidence from HITS-CLIP, PMID 23313552 (7):
EXOSC2 WNK1 ZNF33A LIN9 CD209 E2F2 HEXIM1

Weak evidence from HITS-CLIP, PMID 23706177 (1):
RFC2

Weak evidence from HITS-CLIP, PMID 23824327 (12):
- ARL5A (ARF like GTPase 5A)
- BAZ2A (bromodomain adjacent to zinc finger domain 2A)
- HIF1AN (hypoxia inducible factor 1 subunit alpha inhibitor)
- ICAM1 (intercellular adhesion molecule 1)
- IMMP2L (inner mitochondrial membrane peptidase subunit 2)
- INIP (INTS3 and NABP interacting protein)
- PLCE1 (phospholipase C epsilon 1)
- RPH3AL (rabphilin 3A like (without C2 domains))
- SNX9 (sorting nexin 9)
- YIPF4 (Yip1 domain family member 4)
- ZKSCAN4 (zinc finger with KRAB and SCAN domains 4)
- ZNF451 (zinc finger protein 451)

Weak evidence from HITS-CLIP, PMID 27418678 (3):
CEP126, ACTC1, NSMCE2

Weak evidence from HITS-CLIP, PMID 28735896 (1):
- WDR13 (WD repeat domain 13)

Weak evidence from PAR-CLIP, PMID 20371350 (5):
CCNT1, LY6H, DFFA, DGAT2, DNAH10OS

Weak evidence from PAR-CLIP, PMID 21572407 (3):
SLC24A4 KIAA0408 SIGLEC9

Weak evidence from PAR-CLIP, PMID 22012620 (3):
- GID8 (GID complex subunit 8 homolog)
- TFCP2L1 (transcription factor CP2 like 1)
- ZNF81 (zinc finger protein 81)

Weak evidence from PAR-CLIP, PMID 22100165 (12):
GAGE1, ALX1, ZNF774, PLEKHG4B, RIMS4, ESF1, FIBIN, XPO6, CKS1B, POFUT1, ZNF439, SSH3

Weak evidence from PAR-CLIP, PMID 23446348 (6):
ACTG1 CSNK2A1 CTC1 ESPL1 PYCARD ZSCAN25

Weak evidence from PAR-CLIP, PMID 23592263 (14):
- ADM (adrenomedullin)
- CRY2 (cryptochrome circadian regulator 2)
- DDN (dendrin)
- DVL3 (dishevelled segment polarity protein 3)
- EGF (epidermal growth factor)
- FAABTP (fatty acid amide binding transmembrane protein)
- KIAA1191 (KIAA1191)
- PTGES2 (prostaglandin E synthase 2)
- RFT1 (RFT1 glycolipid translocator homolog)
- SCD (stearoyl-CoA desaturase)
- SMARCD1 (SWI/SNF related BAF chromatin remodeling complex subunit D1)
- TMBIM6 (transmembrane BAX inhibitor motif containing 6)
- TSR1 (TSR1 ribosome maturation factor)
- URM1 (ubiquitin related modifier 1)

Weak evidence from PAR-CLIP, PMID 24398324 (1):
- SRCAP (Snf2 related CREBBP activator protein)

Weak evidence from PAR-CLIP, PMID 26701625 (12):
- ARHGDIA (Rho GDP dissociation inhibitor alpha)
- CAPN1 (calpain 1)
- LMNB2 (lamin B2)
- MTMR3 (myotubularin related protein 3)
- NCEH1 (neutral cholesterol ester hydrolase 1)
- NFIC (nuclear factor I C)
- RRAS (RAS related)
- SDHAF2 (succinate dehydrogenase complex assembly factor 2)
- SETD5 (SET domain containing 5)
- SETD7 (SET domain containing 7, histone lysine methyltransferase)
- TOLLIP (toll interacting protein)
- WDTC1 (WD and tetratricopeptide repeats 1)

Weak evidence from PAR-CLIP, PMID 27292025 (2):
CLDN12, QSOX1
